Pathway figure: Ralstonia solanacearum RSp0194 Encodes a Novel 3-Keto-Acyl Carrier Protein Synthase III
Paper: Ralstonia solanacearum RSp0194 Encodes a Novel 3-Keto-Acyl Carrier Protein Synthase III. Ya-Hui Mao, et al. PLoS One. 2015;10(8):e0136261. PMC4549310, F6

Caption: Abbreviations: Acc, acetyl-CoA carboxylase; FabD, malonyl-CoA: ACP transacylase; RsFabH, 3-ketoacyl-ACP synthase III; RsFabW, 3-ketoacyl-ACP synthase III; FabG, 3-ketoacyl-ACP reductase; FabZ, 3-hydroxyacyl-ACP dehydratase; RsFabF, 3-ketoacyl-ACP synthase II; FabI, enoyl-ACP reductase. The full line indicates RsFabH uses acetyl-CoA substrate to initiate the fatty acid synthesis. The dotted line indicates RsFabW uses acyl-CoAs as substrates to initiate the fatty acid synthesis. The dashed line indicates RsFabW uses acyl-ACPs as substrates to initiate the fatty acid synthesis.
